# CSNK2A1 (casein kinase 2 alpha 1) (part 2 of 2)

Organism: Homo sapiens
Source: PhosphoSitePlus kinase-substrate dataset
Notation: residue and position, then seven residues on each side, with modifiable residues in lower case

Substrates, continued:
- MYH10: S1956 EGAsLELsDDDtEsK (in vitro); S1952 QLHLEGAsLELsDDD (in vitro); T1960 LELsDDDtEsKtsDV (in vitro); S1965 DDtEsKtsDVNEtQP (in vitro); S1975 NEtQPPQsE______ (in vitro)
- ATF4: S184 SFSLELGsEVDITEG (in vitro); S215 IKEEDTPsDNDsGIC (in vivo and in vitro)
- CDC37: S13 VWDHIEVsDDEDETH in CDC37_N (in vitro)
- OTUB1: S16 QkQEPLGsDsEGVNC (in vivo and in vitro)
- G3BP1: S149 VtEPQEEsEEEVEEP (in vivo and in vitro)
- XRCC4: T233 DPVyDEstDEEsENQ in XRCC4 (in vitro)
- IL16: S743 MPLQPNAsLNEEEGT (in vitro)
- TCF4: S55 SNVEDRsssGSWGNG (in vitro, rat kinase); S54 GSNVEDRsssGSWGN (in vitro, rat kinase); S56 NVEDRsssGSWGNGG (in vitro, rat kinase)
- TOP2A: S1525 PIKyLEEsDEDDLF_ (in vitro); S1469 NRRKRkPstsDDsDs in DTHCT (in vitro); S1365 TKtsPKLsNkELKPQ (in vivo); S1377 KPQKsVVsDLEADDV (in vitro)
- ACE: S1299 SHGPQFGsEVELRHS (in vivo)
- PDCL: S296 AtCHsEDsDLEID__ in Phosducin (in vitro); S25 sssEDEDsDHEDKDR (in vivo and in vitro); S19 KLQYyysssEDEDsD (in vivo and in vitro); S18 EKLQYyysssEDEDs (in vivo and in vitro); S20 LQYyysssEDEDsDH (in vivo and in vitro)
- TSPY1: T300 PPEEGTEtSGDSQLL (in vitro)
- SRF: S85 GsEGDsEsGEEEELG (in vitro); S79 AGALYsGsEGDsEsG (in vitro); S83 YsGsEGDsEsGEEEE (in vitro); S77 PTAGALYsGsEGDsE (in vitro)
- FTO: T150 NDYLQIEtIQALEEL in FTO_NTD (in vivo and in vitro)
- ATXN3: S347 LQAAVTMsLETVRND in UIM (in vivo); S236 LQRALALsRQEIDME in UIM (in vivo); S335 SDLGDAMsEEDMLQA in UIM (in vivo)
- UBE2R2: S233 DCYDDDDsGNEEs__ (in vivo and in vitro)
- NFATC1: S187 RSCNsEAsSYESNYS (in vitro, rat kinase)
- ESR1: S282 EGrGEVGsAGDMRAA (in vivo and in vitro); S167 GGRERLAsTNDkGSM in Oest_recep (in vitro); S559 PTsRGGAsVEETDQS in ESR1_C (in vivo and in vitro)
- PHF8: S854 DAEYIyPsLEsDDDD (in vivo and in vitro)
- CCNH (cyclin H): T315 KHEEEEWtDDDLVEs (in vitro)
- EIF2S2: S2 ______MsGDEMIFD (in vivo and in vitro); S67 DTRKkDAsDDLDDLN (in vivo and in vitro)
- TLE1: S239 KDSsHYDsDGDKsDD (in vivo and in vitro); S253 DNLVVDVsNEDPSsP (in vivo)
- ERCC3: S751 FGTMSSMsGADDTVy (in vitro)
- SLC29A1: S254 EtkLDLIskGEEPRA in Nucleoside_tran (in vivo)
- SIRT1: S661 GAEVYsDsEDDVLSS (in vivo and in vitro); S659 FHGAEVYsDsEDDVL (in vivo and in vitro)
- ARRB2: T382 EFDTNYAtDDDIVFE (in vitro)
- PTGES3 (prostaglandin E synthase 3): S113 WKDWEDDsDEDMsNF (in vivo and in vitro); S118 DDsDEDMsNFDRFsE (in vivo and in vitro)
- HDAC1: S423 CEEEFsDsEEEGEGG (in vivo and in vitro); S421 IACEEEFsDsEEEGE (in vivo and in vitro)
- CD6: S482 PEDSDsGsDsDYEHY (in vitro); S484 DSDsGsDsDYEHYDF (in vitro); S480 PPPEDSDsGsDsDYE (in vitro)
- DLG3: S295 QGVTSNtsDSESSSK (in vivo and in vitro)
- HDAC3: S424 DHDNDKEsDVEI___ (in vivo and in vitro)
- ACE2: S787 PyAsIDIsKGENNPG (in vivo)
- PIAS1: S467 IDLtIDsssDEEEEE (in vivo and in vitro); S466 VIDLtIDsssDEEEE (in vivo and in vitro); S468 DLtIDsssDEEEEEP (in vivo and in vitro)
- EGR1: S378 RICMRNFsRSDHLTT in zf-C2H2 (in vitro, rat kinase); S301 AFATQSGsQDLKALN (in vitro, rat kinase); S196 PLSCAVPsNDSSPIY in DUF3446 (in vitro, rat kinase); S104 YEHLTAEsFPDISLN (in vitro, rat kinase); T148 PAPNSGNtLWPEPLF in DUF3446 (in vitro, rat kinase)
- CSNK2B: S3 _____MsssEEVsWI (in vitro); S2 ______MsssEEVsW (in vitro)
- PLD1: S611 FKLFHPssESEQGLT (in vitro); S610 HFKLFHPssESEQGL (in vitro)
- F5: S720 LEPEDEEsDADYDYQ (in vitro)
- PML: S565 VIsssEDsDAENSSS in DUF3583 (in vivo and in vitro); S560 EERVVVIsssEDsDA in DUF3583 (in vitro); S561 ERVVVIsssEDsDAE in DUF3583 (in vitro); S562 RVVVIsssEDsDAEN in DUF3583 (in vitro)
- SQSTM1: S403 ESLSQMLsMGFsDEG in UBA_5 (in vivo and in vitro)
- SLK: S347 ssDLsIAssEEDKLs (in vitro, rat kinase); S348 sDLsIAssEEDKLsQ (in vitro, rat kinase)
- HTATSF1: S748 GSsFILssDDDDDDI (in vivo and in vitro)
- PTEN: S380 EPDHyRYsDttDsDP (in vitro); S385 RYsDttDsDPENEPF (in vitro); S370 TSVtPDVsDNEPDHy (in vivo and in vitro); T383 HyRYsDttDsDPENE (in vivo and in vitro); T382 DHyRYsDttDsDPEN (in vivo and in vitro)
- TNFAIP1: S278 SRSRSQAsPsEDEEt (in vitro); S280 SRSQAsPsEDEEtFE (in vivo and in vitro)
- BIRC5 (baculoviral IAP repeat containing 5): T48 AGFIHCPtENEPDLA in BIR (in vitro)
- RIOK1: T410 MEIASQRtkEERSSQ (in vivo and in vitro)
- WASF2: S497 EFDEDDWsD______ (in vitro); S484 IAVEYsDsEDDssEF (in vitro); S488 YsDsEDDssEFDEDD (in vitro); S482 RRIAVEYsDsEDDss (in vitro); S489 sDsEDDssEFDEDDW (in vitro)
- TOP1: S506 ADTVGCCsLRVEHIN in Topoisom_I (in vitro); S10 GDHLHNDsQIEADFR (in vitro)
- SMC3: S1067 GDVEGsQsQDEGEGs in SMC_N (in vivo)
- DHFR: S145 RIMQDFEsDTFFPEI in DHFR_1 (in vitro); S168 PEYPGVLsDVQEEkG in DHFR_1 (in vitro)
- CAV2: S36 DPEKFADsDQDRDPH in Caveolin (in vivo and in vitro); S23 DDsysHHsGLEyADP in Caveolin (in vivo and in vitro)
- CTNNA1: S641 tPEELDDsDFEtEDF in Vinculin (in vivo and in vitro)
- GMFB: S53 DEELEGIsPDELkDE in Cofilin_ADF (in vitro)
- PDCD5: S119 NRRKVMDsDEDDDy_ (in vivo and in vitro)
- VTN (vitronectin): T76 tMPEDEytVYDDGEE (in vitro); T69 VTRGDVFtMPEDEyt (in vitro)
- SLBP: T61 ERRPEsFttPEGPkP (in vitro)
- TUBB3: S444 YEDDEEEsEAQGPK_ (in vivo)
- RANGAP1: S358 AKVLASLsDDEDEEE (in vivo and in vitro)
- FURIN: S775 QEECPsDsEEDEGRG (in vitro); S773 AWQEECPsDsEEDEG (in vitro)
- CARD9: T531 NTTGSDNtDtEGS__ (in vivo and in vitro); T533 TGSDNtDtEGS____ (in vivo and in vitro)
- MRE11: S688 sKGVDFEssEDDDDD (in vivo and in vitro); S558 AEQMANDsDDsISAA (in vivo and in vitro); S561 MANDsDDsISAATNK (in vivo and in vitro); S649 EVIEVDEsDVEEDIF (in vitro); S689 KGVDFEssEDDDDDP (in vivo and in vitro)
- NCOR1: S2436 SAQyEtLsDsDD___ (in vivo and in vitro)
- CERS6: S347 RsDIEsssDEEDSEP (in vivo); S341 KVSKDDRsDIEsssD (in vivo); S346 DRsDIEsssDEEDSE (in vivo); S345 DDRsDIEsssDEEDS (in vivo)
- MAZ: S460 PTAVGSLsGAEGVPV (in vivo and in vitro)
- TCOF1: T210 TSSSSDEtDVEGKPS (in vivo and in vitro)
- GBF1: S297 TDsGLEFsSQTTSKE (in vivo and in vitro); S292 VVSPSTDsGLEFsSQ (in vivo and in vitro)
- VHL: S43 EEsGPEEsGPEELGA (in vivo); S33 EEDGGEEsGAEEsGP (in vivo); S38 EEsGAEEsGPEEsGP (in vivo)
- TWIST1: S20 ADDSLsNsEEEPDRQ (in vivo and in vitro); S18 SPADDSLsNsEEEPD (in vivo and in vitro)
- AKT1: S129 sGsPsDNsGAEEMEV (in vivo and in vitro)
- NCOA2: S493 LsPrHRMsPGVAGsP in NCOA_u2 (in vivo); S499 MsPGVAGsPrIPPSQ in NCOA_u2 (in vivo); S487 GQPTSMLsPrHRMsP in NCOA_u2 (in vivo); S469 NYALKMNsPsQSsPG in NCOA_u2 (in vivo)
- BMI1: S110 SADAANGsNEDrGEV (in vitro)
- TFAP2A: S429 TDNNAKssDKEEKHR (in vivo and in vitro)
- PRPF3: T494 TEAVQDPtKVEAHVR in PRP3 (in vivo and in vitro)
- SLC3A2: S408 TssyLsDsGsTGEHT (in vitro); S527 LsLFRRLsDQRsKER (in vitro); S406 LLTssyLsDsGsTGE (in vitro); S531 RRLsDQRsKERSLLH (in vitro); S410 syLsDsGsTGEHTkS (in vitro)
- STARD10: S284 GGAGGEGsDDDtsLt (in vitro)
- DPF3: S348 GRRsGRGsPtADKKG (in vivo and in vitro)
- ECD: S503 LGPRPNEsDsDDLDD in SGT1 (in vitro); S518 EDFECLDsDDDLDFE in SGT1 (in vitro); S505 PRPNEsDsDDLDDED in SGT1 (in vitro)
- DTD1 (D-aminoacyl-tRNA deacylase 1): S194 tPRKEDRsAssGAEG (in vitro); S204 sGAEGDVssErEP__ (in vitro); S196 RKEDRsAssGAEGDV (in vitro); T187 EssKERNtPRKEDRs (in vitro); S205 GAEGDVssErEP___ (in vitro); S181 RAKGPsEssKERNtP (in vitro); S197 KEDRsAssGAEGDVs (in vitro); S179 KTRAKGPsEssKERN (in vitro); S182 AKGPsEssKERNtPR (in vitro)
- HHEX: S163 FETQKYLsPPERKRL in Homeodomain (in vitro); S177 LAKMLQLsERQVKTW in Homeodomain (in vitro)
- RNPS1: S53 KGATKEssEKDRGRD (in vivo and in vitro)
- MLH1: S477 RKRHREDsDVEMVED (in vivo and in vitro)
- EHMT2 (euchromatic histone lysine methyltransferase 2): S211 EIQHFRMsDDVHsLG (in vivo and in vitro)
- XPC: S94 VIKDEALsDGDDLRD (in vivo); S129 sNEEEEEsENDWEEV (in vitro)
- DAXX: S737 PEEIIVLsDsD____ (in vivo and in vitro); S739 EIIVLsDsD______ (in vivo and in vitro)
- CORO1C: S463 CNQDERIskLEQQMA (in vivo and in vitro)
- ABCC1: T249 WSLNkEDtSEQVVPV (in vivo and in vitro)
- ANP32B: T244 GEkRKREtDDEGEDD (in vivo and in vitro)
- AIP: S43 FHYRTLHsDDEGTVL in FKBP_C (in vitro)
- PPP1R2: S87 GDDEDACsDtEAtEA in IPP-2 (in vitro); S121 yRIQEQEssGEEDsD in IPP-2 (in vitro); S122 RIQEQEssGEEDsDL in IPP-2 (in vitro)
- TELO2 (telomere maintenance 2): S487 AQLAGsDsDLDsDDE (in vivo and in vitro); S491 GsDsDLDsDDEFVPY (in vivo and in vitro); S485 PQAQLAGsDsDLDsD (in vivo and in vitro)
- SLITRK1: S695 DCGSHSLsD______ (in vitro)
- MYCN: S261 TSGEDTLsDsDDEDD in Myc_N (in vitro); S263 GEDTLsDsDDEDDEE in Myc_N (in vitro)
- TP53: S46 AMDDLMLsPDDIEQW in TAD2 (in vitro); S6 __MEEPQsDPsVEPP in P53_TAD (in vitro); T150 VQLWVDstPPPGtRV in P53 (in vitro); T155 DstPPPGtRVRAMAI in P53 (in vitro); S392 FktEGPDsD______ (in vitro); S149 PVQLWVDstPPPGtR in P53 (in vitro); T55 DDIEQWFtEDPGPDE in TAD2 (in vitro)
- MYB: S12 PRHSIYssDEDDEDF (in vitro); S11 RPRHSIYssDEDDED (in vitro)
- ARNT (aryl hydrocarbon receptor nuclear translocator): S77 DKERFARsDDEQssA (in vitro)
- HMGA1: S92 EGIsQEssEEEQ___ (in vitro); S91 EEGIsQEssEEEQ__ (in vitro); S103 EGIsQEssEEEQ___ (in vitro); S102 EEGIsQEssEEEQ__ (in vitro); S102 EEGIsQEssEEEQ__ (in vitro, rat kinase); S103 EGIsQEssEEEQ___ (in vitro, rat kinase)
- MCM2: S41 RtDALtssPGRDLPP (in vitro); S13 EsFtMAssPAQRRRG (in vitro); S108 DVEELtAsQREAAER in MCM2_N (in vitro); S40 RRtDALtssPGRDLP (in vitro); S53 LPPFEDEsEGLLGtE in MCM2_N (in vitro); S139 RRGLLyDsDEEDEER in MCM2_N (in vitro); S27 GNDPLtssPGRssRR (in vitro)
- YY1: S118 EVVGGDDsDGLRAED (in vivo and in vitro)
- IP6K2: S356 AEDLEDLsEEsADES in IPK (in vivo); S347 RPEVVLDsDAEDLED in IPK (in vivo)
- TARDBP: S379 NSYsGsNsGAAIGWG (in vitro); S410 ssMDskssGWGM___ (in vitro); S409 GssMDskssGWGM__ (in vitro)
- NFKBIB: S313 EKsGPCSsSsDSDSG (in vitro); S315 sGPCSsSsDSDSGDE (in vitro)
- PTPRCAP: S153 RAEEARDsDtEGDLV in PTPRCAP (in vivo and in vitro)
- MYH2: S1921 ERADIAEsQVNKLRV in Myosin_tail_1 (in vitro)
- NFKBIA: S36 RHDsGLDsMkDEEyE (in vitro); S283 NLQMLPEsEDEEsyD (in vivo and in vitro); S288 PEsEDEEsyDtEsEF (in vivo and in vitro); S293 EEsyDtEsEFTEFtE (in vivo and in vitro); T291 EDEEsyDtEsEFTEF (in vivo and in vitro); T299 EsEFTEFtEDELPyD (in vitro); S32 LLDDRHDsGLDsMkD (in vitro)
- WEE1: S121 WEEEGFGsSsPVKsP (in vitro)
- VDR: S208 SFSNLDLsEEDSDDP (in vivo and in vitro); S208 SFSNLDLsEEDSDDP (in vitro, cow kinase)
- CERS5: S356 RsDVEsssEEEDVTT (in vivo); S350 KVSKDDRsDVEsssE (in vivo); S355 DRsDVEsssEEEDVT (in vivo); S354 DDRsDVEsssEEEDV (in vivo)
- KDM1A: S137 LsEDEyysEEERNAK (in vivo and in vitro); S131 DEsLANLsEDEyysE (in vivo and in vitro)
- CFTR: T421 QNNNNRktsNGDDsL (in vivo); S427 ktsNGDDsLFFSNFS (in vivo); S511 ENIIFGVsyDEyRYR in ABC_tran (in vivo and in vitro); S422 NNNNRktsNGDDsLF (in vivo and in vitro)
- SEC63: S748 DsEGFEDsFEEEEEE (in vivo and in vitro); S574 EEVsDKGsDsEEEET (in vivo and in vitro); S576 VsDKGsDsEEEETNR (in vivo and in vitro)
- STAT1: S727 TDNLLPMsPEEFDEV in STAT1_TAZ2bind (in vivo)
- HSPA1B: T636 GGsGsGPtIEEVD__ (in vitro)
- CDC27: S154 FLWSPFEsLCEIGEK (in vivo)
- FGF14: S230 VTPsKsTsASAIMNG (in vitro); S228 PGVTPsKsTsASAIM (in vitro)
- SPTBN1: S2110 PEPstKVsEEAEsQQ (in vitro); T2159 NGAtEQRtssKEssP (in vitro)
- NASP: S158 tEEMPNDsVLENKSL (in vivo and in vitro)
- TERF1: T122 LTACQLRtIYICQFL in TRF (in vivo and in vitro)
- CD5: S482 SsMQPDNssDsDyDL (in vivo and in vitro); S485 QPDNssDsDyDLHGA (in vivo and in vitro); S483 sMQPDNssDsDyDLH (in vivo and in vitro)
- HMGN1: S99 AGEkEAksD______ (in vitro); S89 ktEEsPAsDEAGEkE in HMG14_17 (in vitro); S8 MPkRkVssAEGAAkE in HMG14_17 (in vitro); S86 GEtktEEsPAsDEAG in HMG14_17 (in vitro); S7 _MPkRkVssAEGAAk in HMG14_17 (in vitro)
- EIF4EBP1: S112 KRAGGEEsQFEMDI_ in eIF_4EBP (in vitro)
- ANP32A: S158 DDKEAPDsDAEGyVE in LRR_9 (in vitro); S204 EGEEEDVsGEEEEDE (in vitro)
- UIMC1: S44 EDAFIVIsDsDGEEP (in vitro); S46 AFIVIsDsDGEEPKE (in vitro)
- CBX1: T51 GFSDEDNtWEPEENL in Chromo (in vivo and in vitro)
- APOE: S314 tsAAPVPsDNH____ (in vitro)
- MYBL2: T18 DELHyQDtDsDVPEQ (in vitro)
- MYBL1: S7 _MAKRSRsEDEDDDL (in vitro)
- IGFBP3 (insulin like growth factor binding protein 3): S194 KVDyEsQstDtQNFs (in vivo); S140 APGNAsEsEEDRsAG (in vivo and in vitro); S138 PPAPGNAsEsEEDRs (in vivo and in vitro)
- DNMT3A: S390 LFPVCHDsDEsDTAK (in vivo and in vitro); S393 VCHDsDEsDTAKAVE (in vivo and in vitro)
- SET: S9 sAPAAkVsKkELNsN (in vivo)
- CDC25C (cell division cycle 25C): T236 VEKFkDNtIPDkVKK in M-inducer_phosp (in vivo and in vitro)
- GGA1: S355 EQPSASVsLLDDELM (in vitro)
- HSP90AA1: S263 PEIEDVGsDEEEEKK in HSP90 (in vitro); S726 LEGDDDtsRMEEVD_ (in vitro); T725 PLEGDDDtsRMEEVD (in vitro); T36 LMSLIINtFySNkEI (in vivo and in vitro); S263 PEIEDVGsDEEEEKK in HSP90 (in vitro, rabbit kinase)
- DDHD1: S104 GSSLRYYsEGESGGG (in vitro)
- YWHAQ: S232 LTLWtsDsAGEECDA (in vivo)
- GRB14: S362 QGRsGCSsQSIsPMR (in vitro); S358 MHPYQGRsGCSsQSI (in vitro); S370 QSIsPMRsIsENsLV in BPS (in vitro); S366 GCSsQSIsPMRsIsE (in vitro)
- CREB1: S97 TIAEsEDsQEsVDsV (in vitro); S94 QISTIAEsEDsQEsV (in vitro)
- NR4A1: S152 SFQPPQLsPWDGSFG (in vivo and in vitro)
- CTNNB1: T393 RNLSDAAtkQEGMEG (in vitro, mouse kinase)
- BRCA1: S1572 ESGISLFsDDPEsDP (in vitro)
- CDKN1B: S83 WQEVEkGsLPEFyyR (in vitro)
- FANCD2: S891 tLsEEkNsECDPtPs in FancD2 (in vivo); S898 sECDPtPsHRGQLNk in FancD2 (in vivo); S886 TSSsDtLsEEkNsEC in FancD2 (in vivo and in vitro); S882 DGSkTSSsDtLsEEk in FancD2 (in vivo); T884 SkTSSsDtLsEEkNs in FancD2 (in vivo); T896 kNsECDPtPsHRGQL in FancD2 (in vivo and in vitro)
- KIR3DL1: S388 RTANsEDsDEQDPEE (in vitro); S385 AGNRTANsEDsDEQD (in vitro)
- SIRT6: S338 PKRERPtsPAPHRPP (in vivo)
- MAPT: T39 HQDQEGDtDAGLkEs (in vitro, cow kinase)
- TFPI: S30 PAPLNADsEEDEEHT (in vitro)
- PSEN2: S9 LTFMAsDsEEEVCDE (in vitro); S330 MEEDsYDsFGEPsYP in Presenilin; Presenilin (in vitro); S7 _MLTFMAsDsEEEVC (in vitro); S335 YDsFGEPsYPEVFEP in Presenilin (in vitro)
- ABCA1 (ATP binding cassette subfamily A member 1): S1255 FLKVAEEsGVDAETs (in vitro); T1243 SYGISEttLEEIFLK (in vitro); T1242 SSYGISEttLEEIFL (in vitro)
